DUMP biosynthesis in Roseobacter denitrificans (strain ATCC 33942 / OCh 114) (Erythrobacter sp. (strain OCh 114)) (Roseobacter denitrificans)

Class: Pyrimidine metabolism

Sub-pathway: dUMP from dCTP (dUTP route)
Step 2 of 2: Deoxyuridine 5'-triphosphate nucleotidohydrolase, gene dut (RD1_1201), UniProt Q16AZ3, EC 3.6.1.23
  dUTP + H2O = dUMP + diphosphate + H(+) [RHEA:10248]
  Cofactors: Mg(2+)
  Function: This enzyme is involved in nucleotide metabolism: it produces dUMP, the immediate precursor of thymidine nucleotides and it decreases the intracellular concentration of dUTP so that uracil cannot be incorporated into DNA.
  Evidence for the pathway: by sequence model
